Glycolysis in Neurospora crassa (strain ATCC 24698 / 74-OR23-1A / CBS 708.71 / DSM 1257 / FGSC 987)

Class: Carbohydrate degradation

Sub-pathway: D-glyceraldehyde 3-phosphate and glycerone phosphate from D-glucose
Step 2 of 4: Glucose-6-phosphate isomerase, gene pgi-1, UniProt Q7S986, EC 5.3.1.9, 5.1.3.-
  alpha-D-glucose 6-phosphate <=> beta-D-fructose 6-phosphate [RHEA:11816]
  alpha-D-glucose 6-phosphate <=> beta-D-glucose 6-phosphate [RHEA:16249]
  alpha-D-fructose 6-phosphate <=> beta-D-fructose 6-phosphate [RHEA:85579]
  alpha-D-mannose 6-phosphate <=> beta-D-mannose 6-phosphate [RHEA:85583]
  D-glucose 6-phosphate <=> D-mannose 6-phosphate [RHEA:85575]
  Location: Cytoplasm, cytosol
  Evidence for the pathway: curator inference
Step 4 of 4: Fructose-bisphosphate aldolase, gene fba, UniProt P53444, EC 4.1.2.13
  beta-D-fructose 1,6-bisphosphate = D-glyceraldehyde 3-phosphate + dihydroxyacetone phosphate [RHEA:14729]
  Cofactors: Zn(2+)
  Function: Catalyzes the aldol condensation of dihydroxyacetone phosphate (DHAP or glycerone-phosphate) with glyceraldehyde 3-phosphate (G3P) to form fructose 1,6-bisphosphate (FBP) in gluconeogenesis and the reverse reaction in glycolysis.

Sub-pathway: D-glyceraldehyde 3-phosphate from glycerone phosphate
Step 1 of 1: Triosephosphate isomerase, gene tpi-1, UniProt Q7S2Z9, EC 5.3.1.1
  D-glyceraldehyde 3-phosphate = dihydroxyacetone phosphate [RHEA:18585]

Sub-pathway: pyruvate from D-glyceraldehyde 3-phosphate
Step 1 of 5: Glyceraldehyde-3-phosphate dehydrogenase, gene gpd-1, UniProt P54118, EC 1.2.1.12
  D-glyceraldehyde 3-phosphate + phosphate + NAD(+) = (2R)-3-phospho-glyceroyl phosphate + NADH + H(+) [RHEA:10300]
  Location: Cytoplasm
Step 2 of 5: Phosphoglycerate kinase, gene pgk-1, UniProt P38667, EC 2.7.2.3
  (2R)-3-phosphoglycerate + ATP = (2R)-3-phospho-glyceroyl phosphate + ADP [RHEA:14801]
  Cofactors: Mg(2+)
  Location: Cytoplasm. Mitochondrion
  Function: Catalyzes one of the two ATP producing reactions in the glycolytic pathway via the reversible conversion of 1,3-diphosphoglycerate to 3-phosphoglycerate (By similarity). Both L- and D- forms of purine and pyrimidine nucleotides can be used as substrates, but the activity is much lower on pyrimidines (By similarity). Negatively regulates the biosynthesis of acetyl-CoA from pyruvate in the mitochondrion (By similarity).
  Evidence for the pathway: by similarity
Step 4 of 5: Enolase, gene emp-7, UniProt Q7RV85, EC 4.2.1.11
  (2R)-2-phosphoglycerate = phosphoenolpyruvate + H2O [RHEA:10164]
  Cofactors: Mg(2+)
  Location: Cytoplasm
Step 5 of 5: Pyruvate kinase, gene ace-8, UniProt Q7RVA8, EC 2.7.1.40
  pyruvate + ATP = phosphoenolpyruvate + ADP + H(+) [RHEA:18157]
  Cofactors: Mg(2+), K(+)
